branched-chain polyamines biosynthesis

Organisms with evidence: Thermococcus kodakarensis
Source: MetaCyc
The source copy stores no step order; order and directions below are inferred from shared metabolites.

Identifier: PWY-8114
Pathway class: Amide, Amidine, Amine, and Polyamine Biosynthesis
Expected taxonomic range: Archaea; Bacteria

Reactions in order:
1. S-adenosyl 3-(methylsulfanyl)propylamine + spermidine => S-methyl-5'-thioadenosine + N4-aminopropylspermidine + H+ (RXN-15864)
   enzyme: N4-bis(aminopropyl)spermidine synthase [Thermococcus kodakarensis], encoded by bpsA (TK1691)
2. S-adenosyl 3-(methylsulfanyl)propylamine + N4-aminopropylspermidine => S-methyl-5'-thioadenosine + N4-bis(aminopropyl)spermidine + H+ (RXN-15865)
   enzyme: N4-bis(aminopropyl)spermidine synthase [Thermococcus kodakarensis], encoded by bpsA (TK1691)

Genes (1): bpsA
